beta-1,2-glucosyltransferase
EC 2.4.1.391
Class: Transferases > Glycosyltransferases > Hexosyltransferases
Systematic name: 1,2-beta-D-glucan:D-glucoside 2-beta-D-glucosyltransferase (configuration-retaining)

## Reaction
- [(1->2)-beta-D-glucosyl]n + a D-glucoside = [(1->2)-beta-D-glucosyl]n-1 + a beta-D-glucosyl-(1->2)-D-glucoside

## Reactions in KEGG
- 1,2-beta-D-Glucan + D-Glucoside <=> 1,2-beta-D-Glucan + beta-D-Glucosyl-(1->2)-D-glucoside (R13124)

## Substrates
- [(1->2)-beta-D-glucosyl]n; D-glucoside

## Products
- [(1->2)-beta-D-glucosyl]n-1; beta-D-glucosyl-(1->2)-D-glucoside

## Comment
- The enzyme, characterized from the bacterium Ignavibacterium album, transfers a glucosyl residue from the non-reducing end of a 1,2-beta-D-glucan to a glucose residue of an acceptor molecule, forming a beta(1,2) linkage. The donor molecule can be as small as sophorose (which contains two glucosyl residues). The enzyme has a very broad specificity for the acceptor, and can act on various aryl- and alkyl-glucosides. In addition, the accepting glucose unit can be in either alpha or beta configuration.

## Orthologs
- beta-1,2-glucosyltransferase (K26286)

## History
- EC 2.4.1.391 created 2022

## References
- Kobayashi K et al. Characterization and structural analyses of a novel glycosyltransferase acting on the beta-1,2-glucosidic linkages. J Biol Chem 298:101606 (2022) PMID:35065074
